MNXR109662: R05535

Reaction: H(+) + chlorobenzene + chloride = 5,6-Dichloro-1,3-cyclohexadiene
Mass and charge balanced.
Compounds:
- H(+) (MNXM1; mnx:PROTON), H, charge 1, SMILES [H+]
- chlorobenzene (MNXM4523; chebi:28097), C6H5Cl, charge 0, SMILES ClC1=CC=CC=C1
- chloride (MNXM735978; chebi:17996), Cl, charge -1, SMILES [Cl-]
- 5,6-Dichloro-1,3-cyclohexadiene (MNXM5548; chebi:1997), C6H6Cl2, charge 0, SMILES ClC1C=CC=CC1Cl

The same reaction in each source database:
- KEGG R05535: 5,6-Dichloro-1,3-cyclohexadiene <=> Chlorobenzene + Cl- + H+
- ModelSEED rxn03824 (R05535): 5,6-Dichloro-1,3-cyclohexadiene = H+ + Cl- + Chlorobenzene
